Piperonyl Butoxide
Helicoverpa armigera, Comparative Toxicogenomics Database, MeSH D010882

Effects on cell and tissue processes:
- Piperonyl Butoxide affects response to insecticide, in Body Regions (PMID 30765054)
- [Piperonyl Butoxide affects response to insecticide] which results in decreased susceptibility to Chlorpyrifos, in Body Regions (PMID 30765054)
- [Piperonyl Butoxide affects response to insecticide] which results in increased susceptibility to Methomyl, in Body Regions (PMID 30765054)
